Reaction: Oxidized-flavodoxins (MNXM1105930) + Deoxy-Ribonucleoside-Triphosphates (MNXM507650) + H2O (WATER) = Reduced-flavodoxins (MNXM1107626) + Ribonucleoside-Triphosphates (MNXM729020)
Not balanced or not checked.
Compounds:
- Oxidized-flavodoxins (MNXM1105930; seedM:cpd27758)
- Deoxy-Ribonucleoside-Triphosphates (MNXM507650; seedM:cpd26941), C5H9O12P3*, charge -3, SMILES [*][C@H]1C[C@H](O)[C@@H](COP(=O)([O-])OP(=O)([O-])OP(=O)([O-])O)O1
- H2O (WATER; mnx:WATER), H2O, charge 0, SMILES [H]O[H]
- Reduced-flavodoxins (MNXM1107626; seedM:cpd28083)
- Ribonucleoside-Triphosphates (MNXM729020; seedM:cpd28109), C5H9O13P3*, charge -3, SMILES [*][C@@H]1O[C@H](COP(=O)([O-])OP(=O)([O-])OP(=O)([O-])O)[C@@H](O)[C@H]1O

The same reaction in each source database:
- ModelSEED: 2 H+ + Reduced-flavodoxins + Ribonucleoside-Triphosphates = H2O + Deoxy-Ribonucleoside-Triphosphates + Oxidized-flavodoxins

Names: RIBONUCLEOSIDE-TRIP-REDUCT-RXN.c

Source identifiers: ModelSEED rxn20783
MetaNetX MNXR175725
